MNXR175079: xenobiotic-transporting ATPase

Reaction: H(+) (MNXM1) [side 1] + ADP (MNXM40333) [side 1] + 3-O-alpha-L-mycarosylerythronolide B (MNXM734583) [side 2] + phosphate (MNXM9) [side 1] = ATP (MNXM3) [side 1] + 3-O-alpha-L-mycarosylerythronolide B (MNXM734583) [side 1] + H2O (WATER) [side 1]
Mass and charge balanced. Transport between compartments.
Compounds:
- H(+) (MNXM1; mnx:PROTON), H, charge 1, SMILES [H+]
- ADP (MNXM40333; chebi:456216), C10H12N5O10P2, charge -3, SMILES NC1=NC=NC2=C1N=CN2[C@@H]1O[C@H](COP(=O)([O-])OP(=O)([O-])[O-])[C@@H](O)[C@H]1O
- 3-O-alpha-L-mycarosylerythronolide B (MNXM734583; chebi:28343), C28H50O10, charge 0, SMILES CC[C@H]1OC(=O)[C@H](C)[C@@H](O[C@H]2C[C@@](C)(O)[C@@H](O)[C@H](C)O2)[C@H](C)[C@@H](O)[C@](C)(O)C[C@@H](C)C(=O)[C@H](C)[C@@H](O)[C@H]1C
- phosphate (MNXM9; chebi:43474), HO4P, charge -2, SMILES [H]OP(=O)([O-])[O-]
- ATP (MNXM3; chebi:30616), C10H12N5O13P3, charge -4, SMILES NC1=NC=NC2=C1N=CN2[C@@H]1O[C@H](COP(=O)([O-])OP(=O)([O-])OP(=O)([O-])[O-])[C@@H](O)[C@H]1O
- H2O (WATER; mnx:WATER), H2O, charge 0, SMILES [H]O[H]
EC numbers: 3.6.3.44 (Transferred entry: 7.6.2.2)

The same reaction in each source database:
- ModelSEED rxn18776 (xenobiotic-transporting ATPase; 3.6.3.44-RXN.ce.metaexp.CPD-13837_CPD-13837; ATP phosphohydrolase (steroid-exporting); ATP phosphohydrolase (xenobiotic-exporting); MDR protein; P-glycoprotein; PDR protein; multidrug-resistance protein; pleiotropic-drug-resistance protein; steroid-transporting ATPase): H2O [inside] + ATP [inside] + 3-O-Mycarosylerythronolide B [inside] = ADP [inside] + Phosphate [inside] + H+ [inside] + 3-O-Mycarosylerythronolide B [outside]
